Ponce-de-Léon2013 - Genome scale metabolic model for Blattabacterium cuenoti (iMP240) (BioModels MODEL1311070000): genome-scale metabolic model of Blattabacterium cuenoti

The model has 411 reactions, 413 metabolites and 240 genes. Metabolites by compartment: cytosol 317, extraorganism 96.

Subsystems (reactions, genes):
- Cofactor and Prosthetic Group Biosynthesis: 54, 45
- Exchange and demand reactions: 48, 0
- Cell Envelope Biosynthesis: 47, 22
- Transport, Extracellular: 45, 11
- Nucleotide Salvage Pathway: 41, 15
- Purine and Pyrimidine Biosynthesis: 21, 16
- Tyrosine, Tryptophan, and Phenylalanine Metabolism: 19, 16
- Valine, Leucine, and Isoleucine Metabolism: 15, 11
- Threonine and Lysine Metabolism: 12, 11
- Arginine and Proline Metabolism: 11, 12
- Histidine Metabolism: 11, 9
- Oxidative Phosphorylation: 10, 13
- Citric Acid Cycle: 9, 15
- Glycolysis/Gluconeogenesis: 9, 11
- Glycerophospholipid Metabolism: 8, 4
- Cysteine Metabolism: 7, 7
- Methionine Metabolism: 6, 3
- Membrane Lipid Metabolism: 5, 7
- Pentose Phosphate Pathway: 5, 5
- Folate Metabolism: 4, 6
- Glutamate metabolism: 3, 4
- Anaplerotic reactions: 3, 3
- Glycine and Serine Metabolism: 3, 3
- Alanine and Aspartate Metabolism: 2, 1
- Cofactor Metabolism: 2, 2
- Other function: 2, 2
- Fructose and Mannose Metabolism: 2, 2
- Putative Transporters: 1, 0
- Urea cycle/amino group metabolism: 1, 1
- Biomass: 1, 0
- Unassigned: 1, 1
- Alternate Carbon Metabolism: 1, 1
- Inorganic Ion Transport and Metabolism: 1, 1
- Thiamine Metabolism: 1, 1

Biomass reaction BiomassBge: 0.000223 2-Demethylmenaquinol 8_C50H72O2 + 0.000223 5-Methyltetrahydrofolate_C20H24N7O6 + 0.488 L-Alanine_C3H7NO2 + 0.000223 S-Adenosyl-L-methionine_C15H23N6O5S + 0.00467 AMP_C10H12N5O7P + 0.281 L-Arginine_C6H15N4O2 + 0.229 L-Asparagine_C4H8N2O3 + 0.229 L-Aspartate_C4H6NO4 + 45.7318 ATP_C10H12N5O13P3 + 6e-06 Coenzyme A_C21H32N7O16P3S + 0.126 CTP_C9H12N3O14P3 + 0.087 L-Cysteine_C3H7NO2S + 0.0365 dATP_C10H12N5O12P3 + 0.0135 dCTP_C9H12N3O13P3 + 0.0135 dGTP_C10H12N5O13P3 + 0.0365 dTTP_C10H13N2O14P3 + 1e-05 Flavin adenine dinucleotide oxidized_C27H31N9O15P2 + 0.006715 Fe2+_Fe + 0.25 L-Glutamine_C5H10N2O3 + 0.25 L-Glutamate_C5H8NO4 + 0.582 Glycine_C2H5NO2 + 0.203 GTP_C10H12N5O14P3 + 45.5608 H2O_H2O + 0.09 L-Histidine_C6H9N3O2 + 0.276 L-Isoleucine_C6H13NO2 + 0.18569 potassium_K + 0.428 L-Leucine_C6H13NO2 + 0.326 L-Lysine_C6H15N2O2 + 0.146 L-Methionine_C5H11NO2S + 0.008253 magnesium + 0.000223 Menaquinol 8_C51H74O2 + 0.002 Sodium_Na + 0.00215 Nicotinamide adenine dinucleotide_C21H26N7O14P2 + 5e-05 Nicotinamide adenine dinucleotide - reduced_C21H27N7O14P2 + 0.00013 Nicotinamide adenine dinucleotide phosphate_C21H25N7O17P3 + 0.0004 Nicotinamide adenine dinucleotide phosphate - reduced_C21H26N7O17P3 + 0.013894 two linked disacharide pentapeptide murein units (uncrosslinked, middle of chain)_C77H117N15O40 + 0.031798 phosphatidylethanolamine (didodecanoyl, n-C12:0)_C29H58N1O8P1 + 0.031798 phosphatidylethanolamine (dihexadecanoyl, n-C16:0)_C37H74N1O8P1 + 0.176 L-Phenylalanine_C9H11NO2 + 0.21 L-Proline_C5H9NO2 + 0.035 Putrescine_C4H14N2 + 0.000223 Pyridoxal 5'apos-phosphate_C8H8NO6P + 0.205 L-Serine_C3H7NO3 + 0.000223 Siroheme + 0.000223 5,6,7,8-Tetrahydrofolate_C19H21N7O6 + 0.000223 Thiamine diphosphate_C12H16N4O7P2S + 0.241 L-Threonine_C4H9NO3 + 0.054 L-Tryptophan_C11H12N2O2 + 0.131 L-Tyrosine_C9H11NO3 + 5.5e-05 Undecaprenyl diphosphate_C55H89O7P2 + 0.136 UTP_C9H11N2O15P3 + 0.402 L-Valine_C5H11NO2 => 45.5608 ADP_C10H12N5O10P2 + 45.5603 H+_H + 45.5628 Phosphate_HO4P + 0.7302 Diphosphate_HO7P2